Paper: PMC7318343
Pathway figure: Cross‐over experiment indicating an intramolecular pathway
